Relations of Homo sapiens RASSF9 in Comparative Toxicogenomics Database, through Pathway Commons

RASSF9 is affected by 17beta-estradiol [PMID 21795739]; BKM120 [PMID 36139627]; FR900359 [PMID 37730182]; Lactic Acid [PMID 30851411]; Licochalcone B [PMID 33647349]; N(alpha)-methyl-L-tryptophan [PMID 31054353]; benzo[a]pyrene [PMID 22316170, 27901495]; butanal [PMID 26079696]; formaldehyde [PMID 20655997]; nickel atom [PMID 24768652, 25583101]; paracetamol [PMID 26690555, 29067470, 33387578]; progesterone [PMID 21795739]; silicon dioxide [PMID 23806026, 25351596, 25895662]; sotorasib [PMID 36139627]; sunitinib [PMID 31533062]; trametinib [PMID 36139627]; trichostatin A [PMID 24935251]; volatile organic compound [PMID 20823639].